An integrated isotope-assisted metabolomics and 13C metabolic flux analysis was was firstly systematically performed in A
Integrated isotope-assisted metabolomics and 13C metabolic flux analysis reveals metabolic flux redistribution for high glucoamylase production by Aspergillus niger. Hongzhong Lu, et al. Microb Cell Fact. 2015;14:147. PMC4574132, GA

An integrated isotope-assisted metabolomics and 13C metabolic flux analysis was was firstly systematically performed in A. niger. In response to enzyme production, the metabolic flux in A. niger DS03043 (high-producing) was redistributed, characterized by an increased carbon flux directed to the oxidative pentose phosphate pathway as well as an increased pool size of pentose. The consistency in 13C metabolic flux analysis and metabolites quantification indicated that an imbalance of NADH formation and consumption led to the accumulation and secretion of organic acids in A. niger CBS513.88 (wild-type)
